MNXR150221: 2'-deoxyribonucleoside-diphosphate:trypanothione-disulfide 2'-oxidoreductase

Reaction: trypanothione disulfide + 2'-Deoxyribonucleoside diphosphate + H2O = trypanothione + Ribonucleoside diphosphate
Not balanced or not checked.
Compounds:
- trypanothione disulfide (MNXM1102251; chebi:58661), C27H48N9O10S2, charge 1, SMILES [NH3+][C@@H](CCC(=O)N[C@H]1CSSC[C@H](NC(=O)CC[C@H]([NH3+])C(=O)[O-])C(=O)NCC(=O)NCCC[NH2+]CCCCNC(=O)CNC1=O)C(=O)[O-]
- 2'-Deoxyribonucleoside diphosphate (MNXM732587; seedM:cpd02602), C5H9O9P2*, charge -2, SMILES [*][C@H]1C[C@H](O)[C@@H](COP(=O)([O-])OP(=O)([O-])O)O1
- H2O (WATER; mnx:WATER), H2O, charge 0, SMILES [H]O[H]
- trypanothione (MNXM1596; chebi:58290), C27H50N9O10S2, charge 1, SMILES [NH3+][C@@H](CCC(=O)N[C@@H](CS)C(=O)NCC(=O)NCCCC[NH2+]CCCNC(=O)CNC(=O)[C@H](CS)NC(=O)CC[C@H]([NH3+])C(=O)[O-])C(=O)[O-]
- Ribonucleoside diphosphate (MNXM735705; seedM:cpd12378), C5H9O10P2*, charge -2, SMILES [*][C@@H]1O[C@H](COP(=O)([O-])OP(=O)([O-])O)[C@@H](O)[C@H]1O
EC numbers: 1.17.4.1 (ribonucleoside-diphosphate reductase)

The same reaction in each source database:
- ModelSEED rxn12054 (2'-deoxyribonucleoside-diphosphate:trypanothione-disulfide 2'-oxidoreductase; 2'-deoxyribonucleoside-diphosphate:trypanothione-disulfide; 2'-oxidoreductase; R08364): H2O + TSST + 2'-Deoxyribonucleoside diphosphate = TSH + Ribonucleoside diphosphate
